MNXR131000: reaction in the MetaNetX namespace

Reaction: Ala-Tyr = L-Alanyl-D-tyrosine
Not balanced or not checked.
EC numbers: 5.1.1

The same reaction in each source database:
- SABIO-RK 12008: L-Alanyl-L-tyrosine = L-Alanyl-D-tyrosine
